Starch and sucrose metabolism in Lacticaseibacillus casei
Subsystem of Koduru2022 - Lactobacillus casei LC5 (BioModels MODEL2210190003), a genome-scale metabolic model of Lacticaseibacillus casei. It holds 18 reactions and 17 genes.

- ATP + D-Fructose 1-phosphate -> ADP + D-Fructose 1,6-bisphosphate + H+ in the cytosol. fructose-1-phosphate kinase (EC 2.7.1.56), encoded by COBRAProtein196 [BGL52_RS02120].
- H2O + Maltose -> 2 D-Glucose in the unknownCompartment2. exo alpha-glucosidase (EC 3.2.1.20), encoded by COBRAProtein349 [BGL52_RS10580].
- H2O + Sucrose -> D-Fructose + D-Glucose in the cytosol. alpha-glucoside glucohydrolase (EC 3.2.1.48), encoded by COBRAProtein349 [BGL52_RS10580].
- Maltose + Phosphate <-> beta-D-Glucose 1-phosphate + D-Glucose in the cytosol. maltose phosphorylase (EC 2.4.1.8), encoded by COBRAProtein346 [BGL52_RS04940].
- D-Glucose <-> Beta-D-Glucose in the cytosol. D-glucose 1-epimerase, encoded by COBRAProtein604 [BGL52_RS02990].
- H2O + alpha,alpha'-Trehalose 6-phosphate -> D-Glucose 6-phosphate + D-Glucose in the cytosol. trehalose-6-phosphate hydrolase (EC 3.2.1.93), encoded by COBRAProtein504 [BGL52_RS02720].
- H2O + Trehalose -> 2 D-Glucose in the unknownCompartment2. exo alfa-1,4-glucosidase or trehalase (EC 3.2.1.28), encoded by COBRAProtein504 [BGL52_RS02720].
- H2O + strch -> D-Glucose + Starch, structure 2 (1,6-{2[1,4-Glc], [1,4-Glc]}) in the cytosol. 1,4-alpha-D-Glucan glucanohydrolase (EC 3.2.1.1), encoded by COBRAProtein504 [BGL52_RS02720].
- H2O + Starch, structure 2 (1,6-{2[1,4-Glc], [1,4-Glc]}) -> D-Glucose + Maltose in the cytosol. oligo-1,6-glucosidase (EC 3.2.1.10), encoded by COBRAProtein347 [BGL52_RS04935].
- H2O + Maltose -> 2 D-Glucose in the cytosol. alpha-glucosidase (EC 3.2.1.20), encoded by COBRAProtein347 [BGL52_RS04935].
- Cellulose + 3 H2O -> 4 D-Glucose in the cytosol. 1,4-beta-D-Glucan glucohydrolase (EC 3.2.1.21), encoded by COBRAProtein409 [BGL52_RS02060] or COBRAProtein412 [BGL52_RS11000] or COBRAProtein573 [BGL52_RS03210] or COBRAProtein574 [BGL52_RS10220].
- H2O + Stachyose -> D-Galactose + 14 H+ + Raffinose in the cytosol. Stachyose galactohydrolase, encoded by COBRAProtein237 [BGL52_RS10450].
- H2O + Raffinose -> D-Fructose + Melibiose in the cytosol. invertase, cytoplasmic (EC 3.2.1.26), encoded by COBRAProtein203 [BGL52_RS10590].
- H2O + Kestose 6 phosphate -> D-Fructose + Sucrose 6-phosphate in the cytosol. beta-fructofuranosidase(Kestose) (EC 3.2.1.26), encoded by COBRAProtein203 [BGL52_RS10590].
- H2O + Sucrose 6-phosphate -> D-Fructose + D-Glucose 6-phosphate in the cytosol. beta-fructofuranosidase (EC 3.2.1.26), encoded by COBRAProtein203 [BGL52_RS10590].
- Glycogen + Phosphate -> D-Glucose 1-phosphate in the cytosol. glycogen phosphorylase (EC 2.4.1.1), encoded by COBRAProtein255 [BGL52_RS10195] and COBRAProtein256 [BGL52_RS10200].
- ATP + D-Glucose 1-phosphate + H+ -> ADPglucose + Diphosphate in the cytosol. glucose-1-phosphate adenylyltransferase (EC 2.7.7.27), encoded by COBRAProtein258 [BGL52_RS10210] or COBRAProtein259 [BGL52_RS10215].
- ADPglucose -> ADP + Glycogen + H+ in the cytosol. glycogen synthase (ADPGlc) (EC 2.4.1.21), encoded by COBRAProtein257 [BGL52_RS10205].